Triticonazole
KEGG compound C18815

Properties:
Formula: C17H20ClN3O
Exact mass: 317.1295
Mol weight: 317.8132

Classification:
Pesticides > Pesticides > Fungicides > Conazole fungicides

Cross-references:
CAS: 131983-72-7
PubChem: 124489489
ChEBI: 81980
